sintGEM: Inositol phosphate metabolism (part 1 of 2)
Organism: Sungouiella intermedia
200 reactions and 18 genes.

1. myo-inositol-1-phosphate synthase, EC 5.5.1.4
   D-glucose 6-phosphate -> 1D-myo-inositol 1-phosphate  (cytoplasm)
   Genes: YJL153C

2. myo-inositol 1-phosphatase, EC 3.1.3.25
   1D-myo-inositol 1-phosphate + H2O -> myo-inositol + phosphate  (cytoplasm)
   Genes: YHR046C
   Evidence: PMID 10844654

3. triose-phosphate isomerase, EC 5.3.1.1
   dihydroxyacetone phosphate <-> glyceraldehyde 3-phosphate  (cytoplasm)
   Genes: YDR050C
   Evidence: PMID 6759603

4. PI synthase (1-16:0, 2-16:1), ER membrane, EC 2.7.8.11
   CDP-diacylglycerol (1-16:0, 2-16:1) + myo-inositol -> H+ + CMP + 1-phosphatidyl-1D-myo-inositol (1-16:0, 2-16:1)  (endoplasmic reticulum membrane)
   Genes: YPR113W
   Evidence: PMID 22345606

5. PI synthase (1-16:1, 2-16:1), ER membrane, EC 2.7.8.11
   CDP-diacylglycerol (1-16:1, 2-16:1) + myo-inositol -> H+ + CMP + 1-phosphatidyl-1D-myo-inositol (1-16:1, 2-16:1)  (endoplasmic reticulum membrane)
   Genes: YPR113W
   Evidence: PMID 22345606

6. PI synthase (1-18:0, 2-16:1), ER membrane, EC 2.7.8.11
   CDP-diacylglycerol (1-18:0, 2-16:1) + myo-inositol -> H+ + CMP + 1-phosphatidyl-1D-myo-inositol (1-18:0, 2-16:1)  (endoplasmic reticulum membrane)
   Genes: YPR113W
   Evidence: PMID 22345606

7. PI synthase (1-18:1, 2-16:1), ER membrane, EC 2.7.8.11
   CDP-diacylglycerol (1-18:1, 2-16:1) + myo-inositol -> H+ + CMP + 1-phosphatidyl-1D-myo-inositol (1-18:1, 2-16:1)  (endoplasmic reticulum membrane)
   Genes: YPR113W
   Evidence: PMID 22345606

8. PI synthase (1-16:0, 2-18:1), ER membrane, EC 2.7.8.11
   CDP-diacylglycerol (1-16:0, 2-18:1) + myo-inositol -> H+ + CMP + 1-phosphatidyl-1D-myo-inositol (1-16:0, 2-18:1)  (endoplasmic reticulum membrane)
   Genes: YPR113W
   Evidence: PMID 22345606

9. PI synthase (1-16:1, 2-18:1), ER membrane, EC 2.7.8.11
   CDP-diacylglycerol (1-16:1, 2-18:1) + myo-inositol -> H+ + CMP + 1-phosphatidyl-1D-myo-inositol (1-16:1, 2-18:1)  (endoplasmic reticulum membrane)
   Genes: YPR113W
   Evidence: PMID 22345606

10. PI synthase (1-18:0, 2-18:1), ER membrane, EC 2.7.8.11
   CDP-diacylglycerol (1-18:0, 2-18:1) + myo-inositol -> H+ + CMP + 1-phosphatidyl-1D-myo-inositol (1-18:0, 2-18:1)  (endoplasmic reticulum membrane)
   Genes: YPR113W
   Evidence: PMID 22345606

11. PI synthase (1-18:1, 2-18:1), ER membrane, EC 2.7.8.11
   CDP-diacylglycerol (1-18:1, 2-18:1) + myo-inositol -> H+ + CMP + 1-phosphatidyl-1D-myo-inositol (1-18:1, 2-18:1)  (endoplasmic reticulum membrane)
   Genes: YPR113W
   Evidence: PMID 22345606

12. phosphatidylinositol 4-kinase (1-16:0, 2-16:1), vacuolar membrane, EC 2.7.1.67
   1-phosphatidyl-1D-myo-inositol (1-16:0, 2-16:1) + ATP -> H+ + ADP + 1-phosphatidyl-1D-myo-inositol 4-phosphate (1-16:0, 2-16:1)  (vacuolar membrane)
   Genes: YJL100W
   Evidence: PMID 22345606

13. phosphatidylinositol 4-kinase (1-16:1, 2-16:1), vacuolar membrane, EC 2.7.1.67
   ATP + 1-phosphatidyl-1D-myo-inositol (1-16:1, 2-16:1) -> H+ + ADP + 1-phosphatidyl-1D-myo-inositol 4-phosphate (1-16:1, 2-16:1)  (vacuolar membrane)
   Genes: YJL100W
   Evidence: PMID 22345606

14. phosphatidylinositol 4-kinase (1-18:0, 2-16:1), vacuolar membrane, EC 2.7.1.67
   ATP + 1-phosphatidyl-1D-myo-inositol (1-18:0, 2-16:1) -> H+ + ADP + 1-phosphatidyl-1D-myo-inositol 4-phosphate (1-18:0, 2-16:1)  (vacuolar membrane)
   Genes: YJL100W
   Evidence: PMID 22345606

15. phosphatidylinositol 4-kinase (1-18:1, 2-16:1), vacuolar membrane, EC 2.7.1.67
   ATP + 1-phosphatidyl-1D-myo-inositol (1-18:1, 2-16:1) -> H+ + ADP + 1-phosphatidyl-1D-myo-inositol 4-phosphate (1-18:1, 2-16:1)  (vacuolar membrane)
   Genes: YJL100W
   Evidence: PMID 22345606

16. phosphatidylinositol 4-kinase (1-16:0, 2-18:1), vacuolar membrane, EC 2.7.1.67
   ATP + 1-phosphatidyl-1D-myo-inositol (1-16:0, 2-18:1) -> H+ + ADP + 1-phosphatidyl-1D-myo-inositol 4-phosphate (1-16:0, 2-18:1)  (vacuolar membrane)
   Genes: YJL100W
   Evidence: PMID 22345606

17. phosphatidylinositol 4-kinase (1-16:1, 2-18:1), vacuolar membrane, EC 2.7.1.67
   ATP + 1-phosphatidyl-1D-myo-inositol (1-16:1, 2-18:1) -> H+ + ADP + 1-phosphatidyl-1D-myo-inositol 4-phosphate (1-16:1, 2-18:1)  (vacuolar membrane)
   Genes: YJL100W
   Evidence: PMID 22345606

18. phosphatidylinositol 4-kinase (1-18:0, 2-18:1), vacuolar membrane, EC 2.7.1.67
   ATP + 1-phosphatidyl-1D-myo-inositol (1-18:0, 2-18:1) -> H+ + ADP + 1-phosphatidyl-1D-myo-inositol 4-phosphate (1-18:0, 2-18:1)  (vacuolar membrane)
   Genes: YJL100W
   Evidence: PMID 22345606

19. phosphatidylinositol 4-kinase (1-18:1, 2-18:1), vacuolar membrane, EC 2.7.1.67
   ATP + 1-phosphatidyl-1D-myo-inositol (1-18:1, 2-18:1) -> H+ + ADP + 1-phosphatidyl-1D-myo-inositol 4-phosphate (1-18:1, 2-18:1)  (vacuolar membrane)
   Genes: YJL100W
   Evidence: PMID 22345606

20. phosphatidylinositol 4-kinase (1-16:0, 2-16:1), nucleus, EC 2.7.1.67
   ATP + 1-phosphatidyl-1D-myo-inositol (1-16:0, 2-16:1) -> ADP + H+ + 1-phosphatidyl-1D-myo-inositol 4-phosphate (1-16:0, 2-16:1)  (nucleus)
   Genes: YNL267W
   Evidence: PMID 22345606

21. PI 4-P 5-kinase (1-16:0, 2-16:1), nucleus, EC 2.7.1.68
   ATP + 1-phosphatidyl-1D-myo-inositol 4-phosphate (1-16:0, 2-16:1) -> ADP + H+ + 1-phosphatidyl-1D-myo-inositol 4,5-bisphosphate (1-16:0, 2-16:1)  (nucleus)
   Genes: YDR208W
   Evidence: PMID 22345606

22. PI 4,5-P2 phospholipase C (1-16:0, 2-16:1), nucleus, EC 3.1.4.11
   H2O + 1-phosphatidyl-1D-myo-inositol 4,5-bisphosphate (1-16:0, 2-16:1) -> 1D-myo-inositol 1,4,5-trisphosphate + H+ + diglyceride (1-16:0, 2-16:1)  (nucleus)
   Genes: YPL268W
   Evidence: PMID 17382260

23. inositol-1,4,5-triphosphate 6-kinase, nucleus, EC 2.7.1.151
   1D-myo-inositol 1,4,5-trisphosphate + ATP + H+ -> 1D-myo-inositol 1,4,5,6-tetrakisphosphate + ADP  (nucleus)
   Genes: YDR173C
   Evidence: PMID 11956213

24. inositol-1,4,5,6- tetrakisphosphate 3-kinase, nucleus, EC 2.7.1.151
   1D-myo-inositol 1,4,5,6-tetrakisphosphate + ATP + H+ -> ADP + myo-inositol 1,3,4,5,6-pentakisphosphate  (nucleus)
   Genes: YDR173C
   Evidence: PMID 11956213

25. inositol-1,3,4,5,6-pentakisphosphate 2-kinase, EC 2.7.1.158
   ATP + H+ + myo-inositol 1,3,4,5,6-pentakisphosphate -> ADP + myo-inositol hexakisphosphate  (nucleus)
   Genes: YDR315C
   Evidence: PMID 10960485

26. inositol-1,4,5-trisphosphate 3-kinase, nucleus, EC 2.7.1.151
   1D-myo-inositol 1,4,5-trisphosphate + ATP + H+ -> 1D-myo-inositol 1,3,4,5-tetrakisphosphate + ADP  (nucleus)
   Genes: YDR173C
   Evidence: PMID 11956213

27. inositol-1,3,4,5-triphosphate 6-kinase, nucleus, EC 2.7.1.151
   1D-myo-inositol 1,3,4,5-tetrakisphosphate + ATP + H+ -> ADP + myo-inositol 1,3,4,5,6-pentakisphosphate  (nucleus)
   Genes: YDR173C
   Evidence: PMID 11956213

28. phosphatidylinositol 4-kinase (1-16:1, 2-16:1), nucleus, EC 2.7.1.67
   ATP + 1-phosphatidyl-1D-myo-inositol (1-16:1, 2-16:1) -> ADP + H+ + 1-phosphatidyl-1D-myo-inositol 4-phosphate (1-16:1, 2-16:1)  (nucleus)
   Genes: YNL267W
   Evidence: PMID 22345606

29. PI 4-P 5-kinase (1-16:1, 2-16:1), nucleus, EC 2.7.1.68
   ATP + 1-phosphatidyl-1D-myo-inositol 4-phosphate (1-16:1, 2-16:1) -> ADP + H+ + 1-phosphatidyl-1D-myo-inositol 4,5-bisphosphate (1-16:1, 2-16:1)  (nucleus)
   Genes: YDR208W
   Evidence: PMID 22345606

30. PI 4,5-P2 phospholipase C (1-16:1, 2-16:1), nucleus, EC 3.1.4.11
   H2O + 1-phosphatidyl-1D-myo-inositol 4,5-bisphosphate (1-16:1, 2-16:1) -> 1D-myo-inositol 1,4,5-trisphosphate + H+ + diglyceride (1-16:1, 2-16:1)  (nucleus)
   Genes: YPL268W
   Evidence: PMID 17382260

31. phosphatidylinositol 4-kinase (1-18:0, 2-16:1), nucleus, EC 2.7.1.67
   ATP + 1-phosphatidyl-1D-myo-inositol (1-18:0, 2-16:1) -> ADP + H+ + 1-phosphatidyl-1D-myo-inositol 4-phosphate (1-18:0, 2-16:1)  (nucleus)
   Genes: YNL267W
   Evidence: PMID 22345606

32. PI 4-P 5-kinase (1-18:0, 2-16:1), nucleus, EC 2.7.1.68
   ATP + 1-phosphatidyl-1D-myo-inositol 4-phosphate (1-18:0, 2-16:1) -> ADP + H+ + 1-phosphatidyl-1D-myo-inositol 4,5-bisphosphate (1-18:0, 2-16:1)  (nucleus)
   Genes: YDR208W
   Evidence: PMID 22345606

33. PI 4,5-P2 phospholipase C (1-18:0, 2-16:1), nucleus, EC 3.1.4.11
   H2O + 1-phosphatidyl-1D-myo-inositol 4,5-bisphosphate (1-18:0, 2-16:1) -> 1D-myo-inositol 1,4,5-trisphosphate + H+ + diglyceride (1-18:0, 2-16:1)  (nucleus)
   Genes: YPL268W
   Evidence: PMID 17382260

34. phosphatidylinositol 4-kinase (1-18:1, 2-16:1), nucleus, EC 2.7.1.67
   ATP + 1-phosphatidyl-1D-myo-inositol (1-18:1, 2-16:1) -> ADP + H+ + 1-phosphatidyl-1D-myo-inositol 4-phosphate (1-18:1, 2-16:1)  (nucleus)
   Genes: YNL267W
   Evidence: PMID 22345606

35. PI 4-P 5-kinase (1-18:1, 2-16:1), nucleus, EC 2.7.1.68
   ATP + 1-phosphatidyl-1D-myo-inositol 4-phosphate (1-18:1, 2-16:1) -> ADP + H+ + 1-phosphatidyl-1D-myo-inositol 4,5-bisphosphate (1-18:1, 2-16:1)  (nucleus)
   Genes: YDR208W
   Evidence: PMID 22345606

36. PI 4,5-P2 phospholipase C (1-18:1, 2-16:1), nucleus, EC 3.1.4.11
   H2O + 1-phosphatidyl-1D-myo-inositol 4,5-bisphosphate (1-18:1, 2-16:1) -> 1D-myo-inositol 1,4,5-trisphosphate + H+ + diglyceride (1-18:1, 2-16:1)  (nucleus)
   Genes: YPL268W
   Evidence: PMID 17382260

37. phosphatidylinositol 4-kinase (1-16:0, 2-18:1), nucleus, EC 2.7.1.67
   ATP + 1-phosphatidyl-1D-myo-inositol (1-16:0, 2-18:1) -> ADP + H+ + 1-phosphatidyl-1D-myo-inositol 4-phosphate (1-16:0, 2-18:1)  (nucleus)
   Genes: YNL267W
   Evidence: PMID 22345606

38. PI 4-P 5-kinase (1-16:0, 2-18:1), nucleus, EC 2.7.1.68
   ATP + 1-phosphatidyl-1D-myo-inositol 4-phosphate (1-16:0, 2-18:1) -> ADP + H+ + 1-phosphatidyl-1D-myo-inositol 4,5-bisphosphate (1-16:0, 2-18:1)  (nucleus)
   Genes: YDR208W
   Evidence: PMID 22345606

39. PI 4,5-P2 phospholipase C (1-16:0, 2-18:1), nucleus, EC 3.1.4.11
   H2O + 1-phosphatidyl-1D-myo-inositol 4,5-bisphosphate (1-16:0, 2-18:1) -> 1D-myo-inositol 1,4,5-trisphosphate + H+ + diglyceride (1-16:0, 2-18:1)  (nucleus)
   Genes: YPL268W
   Evidence: PMID 17382260

40. phosphatidylinositol 4-kinase (1-16:1, 2-18:1), nucleus, EC 2.7.1.67
   ATP + 1-phosphatidyl-1D-myo-inositol (1-16:1, 2-18:1) -> ADP + H+ + 1-phosphatidyl-1D-myo-inositol 4-phosphate (1-16:1, 2-18:1)  (nucleus)
   Genes: YNL267W
   Evidence: PMID 22345606

41. PI 4-P 5-kinase (1-16:1, 2-18:1), nucleus, EC 2.7.1.68
   ATP + 1-phosphatidyl-1D-myo-inositol 4-phosphate (1-16:1, 2-18:1) -> ADP + H+ + 1-phosphatidyl-1D-myo-inositol 4,5-bisphosphate (1-16:1, 2-18:1)  (nucleus)
   Genes: YDR208W
   Evidence: PMID 22345606

42. PI 4,5-P2 phospholipase C (1-16:1, 2-18:1), nucleus, EC 3.1.4.11
   H2O + 1-phosphatidyl-1D-myo-inositol 4,5-bisphosphate (1-16:1, 2-18:1) -> 1D-myo-inositol 1,4,5-trisphosphate + H+ + diglyceride (1-16:1, 2-18:1)  (nucleus)
   Genes: YPL268W
   Evidence: PMID 17382260

43. phosphatidylinositol 4-kinase (1-18:0, 2-18:1), nucleus, EC 2.7.1.67
   ATP + 1-phosphatidyl-1D-myo-inositol (1-18:0, 2-18:1) -> ADP + H+ + 1-phosphatidyl-1D-myo-inositol 4-phosphate (1-18:0, 2-18:1)  (nucleus)
   Genes: YNL267W
   Evidence: PMID 22345606

44. PI 4-P 5-kinase (1-18:0, 2-18:1), nucleus, EC 2.7.1.68
   ATP + 1-phosphatidyl-1D-myo-inositol 4-phosphate (1-18:0, 2-18:1) -> ADP + H+ + 1-phosphatidyl-1D-myo-inositol 4,5-bisphosphate (1-18:0, 2-18:1)  (nucleus)
   Genes: YDR208W
   Evidence: PMID 22345606

45. PI 4,5-P2 phospholipase C (1-18:0, 2-18:1), nucleus, EC 3.1.4.11
   H2O + 1-phosphatidyl-1D-myo-inositol 4,5-bisphosphate (1-18:0, 2-18:1) -> 1D-myo-inositol 1,4,5-trisphosphate + H+ + diglyceride (1-18:0, 2-18:1)  (nucleus)
   Genes: YPL268W
   Evidence: PMID 17382260

46. phosphatidylinositol 4-kinase (1-18:1, 2-18:1), nucleus, EC 2.7.1.67
   ATP + 1-phosphatidyl-1D-myo-inositol (1-18:1, 2-18:1) -> ADP + H+ + 1-phosphatidyl-1D-myo-inositol 4-phosphate (1-18:1, 2-18:1)  (nucleus)
   Genes: YNL267W
   Evidence: PMID 22345606

47. PI 4-P 5-kinase (1-18:1, 2-18:1), nucleus, EC 2.7.1.68
   ATP + 1-phosphatidyl-1D-myo-inositol 4-phosphate (1-18:1, 2-18:1) -> ADP + H+ + 1-phosphatidyl-1D-myo-inositol 4,5-bisphosphate (1-18:1, 2-18:1)  (nucleus)
   Genes: YDR208W
   Evidence: PMID 22345606

48. PI 4,5-P2 phospholipase C (1-18:1, 2-18:1), nucleus, EC 3.1.4.11
   H2O + 1-phosphatidyl-1D-myo-inositol 4,5-bisphosphate (1-18:1, 2-18:1) -> 1D-myo-inositol 1,4,5-trisphosphate + H+ + diglyceride (1-18:1, 2-18:1)  (nucleus)
   Genes: YPL268W
   Evidence: PMID 17382260

49. phosphatidylinositol 3-kinase (1-16:0, 2-16:1), vacuolar membrane, EC 2.7.1.137, 2.7.11.1
   1-phosphatidyl-1D-myo-inositol (1-16:0, 2-16:1) + ATP -> H+ + ADP + 1-phosphatidyl-1D-myo-inositol 3-phosphate (1-16:0, 2-16:1)  (vacuolar membrane)
   Genes: YBR097W and YLR240W
   Evidence: PMID 22345606

50. PI 3-P 5-kinase (1-16:0, 2-16:1), vacuolar membrane, EC 2.7.1.150
   ATP + 1-phosphatidyl-1D-myo-inositol 3-phosphate (1-16:0, 2-16:1) -> H+ + ADP + 1-phosphatidyl-1D-myo-inositol 3,5-bisphosphate (1-16:0, 2-16:1)  (vacuolar membrane)
   Genes: YFR019W
   Evidence: PMID 22345606

51. phosphatidylinositol 3-kinase (1-16:1, 2-16:1), vacuolar membrane, EC 2.7.1.137, 2.7.11.1
   ATP + 1-phosphatidyl-1D-myo-inositol (1-16:1, 2-16:1) -> H+ + ADP + 1-phosphatidyl-1D-myo-inositol 3-phosphate (1-16:1, 2-16:1)  (vacuolar membrane)
   Genes: YBR097W and YLR240W
   Evidence: PMID 22345606

52. PI 3-P 5-kinase (1-16:1, 2-16:1), vacuolar membrane, EC 2.7.1.150
   ATP + 1-phosphatidyl-1D-myo-inositol 3-phosphate (1-16:1, 2-16:1) -> H+ + ADP + 1-phosphatidyl-1D-myo-inositol 3,5-bisphosphate (1-16:1, 2-16:1)  (vacuolar membrane)
   Genes: YFR019W
   Evidence: PMID 22345606

53. phosphatidylinositol 3-kinase (1-18:0, 2-16:1), vacuolar membrane, EC 2.7.1.137, 2.7.11.1
   ATP + 1-phosphatidyl-1D-myo-inositol (1-18:0, 2-16:1) -> H+ + ADP + 1-phosphatidyl-1D-myo-inositol 3-phosphate (1-18:0, 2-16:1)  (vacuolar membrane)
   Genes: YBR097W and YLR240W
   Evidence: PMID 22345606

54. PI 3-P 5-kinase (1-18:0, 2-16:1), vacuolar membrane, EC 2.7.1.150
   ATP + 1-phosphatidyl-1D-myo-inositol 3-phosphate (1-18:0, 2-16:1) -> H+ + ADP + 1-phosphatidyl-1D-myo-inositol 3,5-bisphosphate (1-18:0, 2-16:1)  (vacuolar membrane)
   Genes: YFR019W
   Evidence: PMID 22345606

55. phosphatidylinositol 3-kinase (1-18:1, 2-16:1), vacuolar membrane, EC 2.7.1.137, 2.7.11.1
   ATP + 1-phosphatidyl-1D-myo-inositol (1-18:1, 2-16:1) -> H+ + ADP + 1-phosphatidyl-1D-myo-inositol 3-phosphate (1-18:1, 2-16:1)  (vacuolar membrane)
   Genes: YBR097W and YLR240W
   Evidence: PMID 22345606

56. PI 3-P 5-kinase (1-18:1, 2-16:1), vacuolar membrane, EC 2.7.1.150
   ATP + 1-phosphatidyl-1D-myo-inositol 3-phosphate (1-18:1, 2-16:1) -> H+ + ADP + 1-phosphatidyl-1D-myo-inositol 3,5-bisphosphate (1-18:1, 2-16:1)  (vacuolar membrane)
   Genes: YFR019W
   Evidence: PMID 22345606

57. phosphatidylinositol 3-kinase (1-16:0, 2-18:1), vacuolar membrane, EC 2.7.1.137, 2.7.11.1
   ATP + 1-phosphatidyl-1D-myo-inositol (1-16:0, 2-18:1) -> H+ + ADP + 1-phosphatidyl-1D-myo-inositol 3-phosphate (1-16:0, 2-18:1)  (vacuolar membrane)
   Genes: YBR097W and YLR240W
   Evidence: PMID 22345606

58. PI 3-P 5-kinase (1-16:0, 2-18:1), vacuolar membrane, EC 2.7.1.150
   ATP + 1-phosphatidyl-1D-myo-inositol 3-phosphate (1-16:0, 2-18:1) -> H+ + ADP + 1-phosphatidyl-1D-myo-inositol 3,5-bisphosphate (1-16:0, 2-18:1)  (vacuolar membrane)
   Genes: YFR019W
   Evidence: PMID 22345606

59. phosphatidylinositol 3-kinase (1-16:1, 2-18:1), vacuolar membrane, EC 2.7.1.137, 2.7.11.1
   ATP + 1-phosphatidyl-1D-myo-inositol (1-16:1, 2-18:1) -> H+ + ADP + 1-phosphatidyl-1D-myo-inositol 3-phosphate (1-16:1, 2-18:1)  (vacuolar membrane)
   Genes: YBR097W and YLR240W
   Evidence: PMID 22345606

60. PI 3-P 5-kinase (1-16:1, 2-18:1), vacuolar membrane, EC 2.7.1.150
   ATP + 1-phosphatidyl-1D-myo-inositol 3-phosphate (1-16:1, 2-18:1) -> H+ + ADP + 1-phosphatidyl-1D-myo-inositol 3,5-bisphosphate (1-16:1, 2-18:1)  (vacuolar membrane)
   Genes: YFR019W
   Evidence: PMID 22345606

61. phosphatidylinositol 3-kinase (1-18:0, 2-18:1), vacuolar membrane, EC 2.7.1.137, 2.7.11.1
   ATP + 1-phosphatidyl-1D-myo-inositol (1-18:0, 2-18:1) -> H+ + ADP + 1-phosphatidyl-1D-myo-inositol 3-phosphate (1-18:0, 2-18:1)  (vacuolar membrane)
   Genes: YBR097W and YLR240W
   Evidence: PMID 22345606

62. PI 3-P 5-kinase (1-18:0, 2-18:1), vacuolar membrane, EC 2.7.1.150
   ATP + 1-phosphatidyl-1D-myo-inositol 3-phosphate (1-18:0, 2-18:1) -> H+ + ADP + 1-phosphatidyl-1D-myo-inositol 3,5-bisphosphate (1-18:0, 2-18:1)  (vacuolar membrane)
   Genes: YFR019W
   Evidence: PMID 22345606

63. phosphatidylinositol 3-kinase (1-18:1, 2-18:1), vacuolar membrane, EC 2.7.1.137, 2.7.11.1
   ATP + 1-phosphatidyl-1D-myo-inositol (1-18:1, 2-18:1) -> H+ + ADP + 1-phosphatidyl-1D-myo-inositol 3-phosphate (1-18:1, 2-18:1)  (vacuolar membrane)
   Genes: YBR097W and YLR240W
   Evidence: PMID 22345606

64. PI 3-P 5-kinase (1-18:1, 2-18:1), vacuolar membrane, EC 2.7.1.150
   ATP + 1-phosphatidyl-1D-myo-inositol 3-phosphate (1-18:1, 2-18:1) -> H+ + ADP + 1-phosphatidyl-1D-myo-inositol 3,5-bisphosphate (1-18:1, 2-18:1)  (vacuolar membrane)
   Genes: YFR019W
   Evidence: PMID 22345606

65. PI 4,5-P2 phospholipase C (1-16:0, 2-16:1), cytoplasm, EC 3.1.4.11
   H2O + 1-phosphatidyl-1D-myo-inositol 4,5-bisphosphate (1-16:0, 2-16:1) -> H+ + diglyceride (1-16:0, 2-16:1) + 1D-myo-inositol 1,4,5-trisphosphate  (cytoplasm)
   Genes: YPL268W
   Evidence: PMID 17382260

66. PI 4,5-P2 phospholipase C (1-16:1, 2-16:1), cytoplasm, EC 3.1.4.11
   H2O + 1-phosphatidyl-1D-myo-inositol 4,5-bisphosphate (1-16:1, 2-16:1) -> H+ + 1D-myo-inositol 1,4,5-trisphosphate + diglyceride (1-16:1, 2-16:1)  (cytoplasm)
   Genes: YPL268W
   Evidence: PMID 17382260

67. PI 4,5-P2 phospholipase C (1-18:0, 2-16:1), cytoplasm, EC 3.1.4.11
   H2O + 1-phosphatidyl-1D-myo-inositol 4,5-bisphosphate (1-18:0, 2-16:1) -> H+ + 1D-myo-inositol 1,4,5-trisphosphate + diglyceride (1-18:0, 2-16:1)  (cytoplasm)
   Genes: YPL268W
   Evidence: PMID 17382260

68. PI 4,5-P2 phospholipase C (1-18:1, 2-16:1), cytoplasm, EC 3.1.4.11
   H2O + 1-phosphatidyl-1D-myo-inositol 4,5-bisphosphate (1-18:1, 2-16:1) -> H+ + 1D-myo-inositol 1,4,5-trisphosphate + diglyceride (1-18:1, 2-16:1)  (cytoplasm)
   Genes: YPL268W
   Evidence: PMID 17382260

69. PI 4,5-P2 phospholipase C (1-16:0, 2-18:1), cytoplasm, EC 3.1.4.11
   H2O + 1-phosphatidyl-1D-myo-inositol 4,5-bisphosphate (1-16:0, 2-18:1) -> H+ + 1D-myo-inositol 1,4,5-trisphosphate + diglyceride (1-16:0, 2-18:1)  (cytoplasm)
   Genes: YPL268W
   Evidence: PMID 17382260

70. PI 4,5-P2 phospholipase C (1-16:1, 2-18:1), cytoplasm, EC 3.1.4.11
   H2O + 1-phosphatidyl-1D-myo-inositol 4,5-bisphosphate (1-16:1, 2-18:1) -> H+ + 1D-myo-inositol 1,4,5-trisphosphate + diglyceride (1-16:1, 2-18:1)  (cytoplasm)
   Genes: YPL268W
   Evidence: PMID 17382260

71. PI 4,5-P2 phospholipase C (1-18:0, 2-18:1), cytoplasm, EC 3.1.4.11
   H2O + 1-phosphatidyl-1D-myo-inositol 4,5-bisphosphate (1-18:0, 2-18:1) -> H+ + 1D-myo-inositol 1,4,5-trisphosphate + diglyceride (1-18:0, 2-18:1)  (cytoplasm)
   Genes: YPL268W
   Evidence: PMID 17382260

72. PI 4,5-P2 phospholipase C (1-18:1, 2-18:1), cytoplasm, EC 3.1.4.11
   H2O + 1-phosphatidyl-1D-myo-inositol 4,5-bisphosphate (1-18:1, 2-18:1) -> H+ + 1D-myo-inositol 1,4,5-trisphosphate + diglyceride (1-18:1, 2-18:1)  (cytoplasm)
   Genes: YPL268W
   Evidence: PMID 17382260

73. PI 3-P phosphatase (1-16:0, 2-16:1), ER membrane, EC 3.1.3.-
   H2O + 1-phosphatidyl-1D-myo-inositol 3-phosphate (1-16:0, 2-16:1) -> phosphate + 1-phosphatidyl-1D-myo-inositol (1-16:0, 2-16:1)  (endoplasmic reticulum membrane)
   Genes: YKL212W
   Evidence: PMID 22345606

74. PI 3-P phosphatase (1-16:1, 2-16:1), ER membrane, EC 3.1.3.-
   H2O + 1-phosphatidyl-1D-myo-inositol 3-phosphate (1-16:1, 2-16:1) -> phosphate + 1-phosphatidyl-1D-myo-inositol (1-16:1, 2-16:1)  (endoplasmic reticulum membrane)
   Genes: YKL212W
   Evidence: PMID 22345606

75. PI 3-P phosphatase (1-18:0, 2-16:1), ER membrane, EC 3.1.3.-
   H2O + 1-phosphatidyl-1D-myo-inositol 3-phosphate (1-18:0, 2-16:1) -> phosphate + 1-phosphatidyl-1D-myo-inositol (1-18:0, 2-16:1)  (endoplasmic reticulum membrane)
   Genes: YKL212W
   Evidence: PMID 22345606

76. PI 3-P phosphatase (1-18:1, 2-16:1), ER membrane, EC 3.1.3.-
   H2O + 1-phosphatidyl-1D-myo-inositol 3-phosphate (1-18:1, 2-16:1) -> phosphate + 1-phosphatidyl-1D-myo-inositol (1-18:1, 2-16:1)  (endoplasmic reticulum membrane)
   Genes: YKL212W
   Evidence: PMID 22345606

77. PI 3-P phosphatase (1-16:0, 2-18:1), ER membrane, EC 3.1.3.-
   H2O + 1-phosphatidyl-1D-myo-inositol 3-phosphate (1-16:0, 2-18:1) -> phosphate + 1-phosphatidyl-1D-myo-inositol (1-16:0, 2-18:1)  (endoplasmic reticulum membrane)
   Genes: YKL212W
   Evidence: PMID 22345606

78. PI 3-P phosphatase (1-16:1, 2-18:1), ER membrane, EC 3.1.3.-
   H2O + 1-phosphatidyl-1D-myo-inositol 3-phosphate (1-16:1, 2-18:1) -> phosphate + 1-phosphatidyl-1D-myo-inositol (1-16:1, 2-18:1)  (endoplasmic reticulum membrane)
   Genes: YKL212W
   Evidence: PMID 22345606

79. PI 3-P phosphatase (1-18:0, 2-18:1), ER membrane, EC 3.1.3.-
   H2O + 1-phosphatidyl-1D-myo-inositol 3-phosphate (1-18:0, 2-18:1) -> phosphate + 1-phosphatidyl-1D-myo-inositol (1-18:0, 2-18:1)  (endoplasmic reticulum membrane)
   Genes: YKL212W
   Evidence: PMID 22345606

80. PI 3-P phosphatase (1-18:1, 2-18:1), ER membrane, EC 3.1.3.-
   H2O + 1-phosphatidyl-1D-myo-inositol 3-phosphate (1-18:1, 2-18:1) -> phosphate + 1-phosphatidyl-1D-myo-inositol (1-18:1, 2-18:1)  (endoplasmic reticulum membrane)
   Genes: YKL212W
   Evidence: PMID 22345606

81. PI 3-P phosphatase (1-16:0, 2-16:1), Golgi membrane, EC 3.1.3.-
   H2O + 1-phosphatidyl-1D-myo-inositol 3-phosphate (1-16:0, 2-16:1) -> phosphate + 1-phosphatidyl-1D-myo-inositol (1-16:0, 2-16:1)  (Golgi membrane)
   Genes: YKL212W
   Evidence: PMID 22345606

82. phosphatidylinositol 4-kinase (1-16:0, 2-16:1), Golgi membrane, EC 2.7.1.67
   1-phosphatidyl-1D-myo-inositol (1-16:0, 2-16:1) + ATP -> H+ + ADP + 1-phosphatidyl-1D-myo-inositol 4-phosphate (1-16:0, 2-16:1)  (Golgi membrane)
   Genes: YDR373W and YNL267W
   Evidence: PMID 22345606

83. PI 4-P phosphatase (1-16:0, 2-16:1), Golgi membrane, EC 3.1.3.-
   H2O + 1-phosphatidyl-1D-myo-inositol 4-phosphate (1-16:0, 2-16:1) -> phosphate + 1-phosphatidyl-1D-myo-inositol (1-16:0, 2-16:1)  (Golgi membrane)
   Genes: YKL212W
   Evidence: PMID 22345606

84. PI 3-P phosphatase (1-16:1, 2-16:1), Golgi membrane, EC 3.1.3.-
   H2O + 1-phosphatidyl-1D-myo-inositol 3-phosphate (1-16:1, 2-16:1) -> phosphate + 1-phosphatidyl-1D-myo-inositol (1-16:1, 2-16:1)  (Golgi membrane)
   Genes: YKL212W
   Evidence: PMID 22345606

85. phosphatidylinositol 4-kinase (1-16:1, 2-16:1), Golgi membrane, EC 2.7.1.67
   ATP + 1-phosphatidyl-1D-myo-inositol (1-16:1, 2-16:1) -> H+ + ADP + 1-phosphatidyl-1D-myo-inositol 4-phosphate (1-16:1, 2-16:1)  (Golgi membrane)
   Genes: YDR373W and YNL267W
   Evidence: PMID 22345606

86. PI 4-P phosphatase (1-16:1, 2-16:1), Golgi membrane, EC 3.1.3.-
   H2O + 1-phosphatidyl-1D-myo-inositol 4-phosphate (1-16:1, 2-16:1) -> phosphate + 1-phosphatidyl-1D-myo-inositol (1-16:1, 2-16:1)  (Golgi membrane)
   Genes: YKL212W
   Evidence: PMID 22345606

87. PI 3-P phosphatase (1-18:0, 2-16:1), Golgi membrane, EC 3.1.3.-
   H2O + 1-phosphatidyl-1D-myo-inositol 3-phosphate (1-18:0, 2-16:1) -> phosphate + 1-phosphatidyl-1D-myo-inositol (1-18:0, 2-16:1)  (Golgi membrane)
   Genes: YKL212W
   Evidence: PMID 22345606

88. phosphatidylinositol 4-kinase (1-18:0, 2-16:1), Golgi membrane, EC 2.7.1.67
   ATP + 1-phosphatidyl-1D-myo-inositol (1-18:0, 2-16:1) -> H+ + ADP + 1-phosphatidyl-1D-myo-inositol 4-phosphate (1-18:0, 2-16:1)  (Golgi membrane)
   Genes: YDR373W and YNL267W
   Evidence: PMID 22345606

89. PI 4-P phosphatase (1-18:0, 2-16:1), Golgi membrane, EC 3.1.3.-
   H2O + 1-phosphatidyl-1D-myo-inositol 4-phosphate (1-18:0, 2-16:1) -> phosphate + 1-phosphatidyl-1D-myo-inositol (1-18:0, 2-16:1)  (Golgi membrane)
   Genes: YKL212W
   Evidence: PMID 22345606

90. PI 3-P phosphatase (1-18:1, 2-16:1), Golgi membrane, EC 3.1.3.-
   H2O + 1-phosphatidyl-1D-myo-inositol 3-phosphate (1-18:1, 2-16:1) -> phosphate + 1-phosphatidyl-1D-myo-inositol (1-18:1, 2-16:1)  (Golgi membrane)
   Genes: YKL212W
   Evidence: PMID 22345606

91. phosphatidylinositol 4-kinase (1-18:1, 2-16:1), Golgi membrane, EC 2.7.1.67
   ATP + 1-phosphatidyl-1D-myo-inositol (1-18:1, 2-16:1) -> H+ + ADP + 1-phosphatidyl-1D-myo-inositol 4-phosphate (1-18:1, 2-16:1)  (Golgi membrane)
   Genes: YDR373W and YNL267W
   Evidence: PMID 22345606

92. PI 4-P phosphatase (1-18:1, 2-16:1), Golgi membrane, EC 3.1.3.-
   H2O + 1-phosphatidyl-1D-myo-inositol 4-phosphate (1-18:1, 2-16:1) -> phosphate + 1-phosphatidyl-1D-myo-inositol (1-18:1, 2-16:1)  (Golgi membrane)
   Genes: YKL212W
   Evidence: PMID 22345606

93. PI 3-P phosphatase (1-16:0, 2-18:1), Golgi membrane, EC 3.1.3.-
   H2O + 1-phosphatidyl-1D-myo-inositol 3-phosphate (1-16:0, 2-18:1) -> phosphate + 1-phosphatidyl-1D-myo-inositol (1-16:0, 2-18:1)  (Golgi membrane)
   Genes: YKL212W
   Evidence: PMID 22345606

94. phosphatidylinositol 4-kinase (1-16:0, 2-18:1), Golgi membrane, EC 2.7.1.67
   ATP + 1-phosphatidyl-1D-myo-inositol (1-16:0, 2-18:1) -> H+ + ADP + 1-phosphatidyl-1D-myo-inositol 4-phosphate (1-16:0, 2-18:1)  (Golgi membrane)
   Genes: YDR373W and YNL267W
   Evidence: PMID 22345606

95. PI 4-P phosphatase (1-16:0, 2-18:1), Golgi membrane, EC 3.1.3.-
   H2O + 1-phosphatidyl-1D-myo-inositol 4-phosphate (1-16:0, 2-18:1) -> phosphate + 1-phosphatidyl-1D-myo-inositol (1-16:0, 2-18:1)  (Golgi membrane)
   Genes: YKL212W
   Evidence: PMID 22345606

96. PI 3-P phosphatase (1-16:1, 2-18:1), Golgi membrane, EC 3.1.3.-
   H2O + 1-phosphatidyl-1D-myo-inositol 3-phosphate (1-16:1, 2-18:1) -> phosphate + 1-phosphatidyl-1D-myo-inositol (1-16:1, 2-18:1)  (Golgi membrane)
   Genes: YKL212W
   Evidence: PMID 22345606

97. phosphatidylinositol 4-kinase (1-16:1, 2-18:1), Golgi membrane, EC 2.7.1.67
   ATP + 1-phosphatidyl-1D-myo-inositol (1-16:1, 2-18:1) -> H+ + ADP + 1-phosphatidyl-1D-myo-inositol 4-phosphate (1-16:1, 2-18:1)  (Golgi membrane)
   Genes: YDR373W and YNL267W
   Evidence: PMID 22345606

98. PI 4-P phosphatase (1-16:1, 2-18:1), Golgi membrane, EC 3.1.3.-
   H2O + 1-phosphatidyl-1D-myo-inositol 4-phosphate (1-16:1, 2-18:1) -> phosphate + 1-phosphatidyl-1D-myo-inositol (1-16:1, 2-18:1)  (Golgi membrane)
   Genes: YKL212W
   Evidence: PMID 22345606

99. PI 3-P phosphatase (1-18:0, 2-18:1), Golgi membrane, EC 3.1.3.-
   H2O + 1-phosphatidyl-1D-myo-inositol 3-phosphate (1-18:0, 2-18:1) -> phosphate + 1-phosphatidyl-1D-myo-inositol (1-18:0, 2-18:1)  (Golgi membrane)
   Genes: YKL212W
   Evidence: PMID 22345606

100. phosphatidylinositol 4-kinase (1-18:0, 2-18:1), Golgi membrane, EC 2.7.1.67
   ATP + 1-phosphatidyl-1D-myo-inositol (1-18:0, 2-18:1) -> H+ + ADP + 1-phosphatidyl-1D-myo-inositol 4-phosphate (1-18:0, 2-18:1)  (Golgi membrane)
   Genes: YDR373W and YNL267W
   Evidence: PMID 22345606

101. PI 4-P phosphatase (1-18:0, 2-18:1), Golgi membrane, EC 3.1.3.-
   H2O + 1-phosphatidyl-1D-myo-inositol 4-phosphate (1-18:0, 2-18:1) -> phosphate + 1-phosphatidyl-1D-myo-inositol (1-18:0, 2-18:1)  (Golgi membrane)
   Genes: YKL212W
   Evidence: PMID 22345606

102. PI 3-P phosphatase (1-18:1, 2-18:1), Golgi membrane, EC 3.1.3.-
   H2O + 1-phosphatidyl-1D-myo-inositol 3-phosphate (1-18:1, 2-18:1) -> phosphate + 1-phosphatidyl-1D-myo-inositol (1-18:1, 2-18:1)  (Golgi membrane)
   Genes: YKL212W
   Evidence: PMID 22345606

103. phosphatidylinositol 4-kinase (1-18:1, 2-18:1), Golgi membrane, EC 2.7.1.67
   ATP + 1-phosphatidyl-1D-myo-inositol (1-18:1, 2-18:1) -> H+ + ADP + 1-phosphatidyl-1D-myo-inositol 4-phosphate (1-18:1, 2-18:1)  (Golgi membrane)
   Genes: YDR373W and YNL267W
   Evidence: PMID 22345606

104. PI 4-P phosphatase (1-18:1, 2-18:1), Golgi membrane, EC 3.1.3.-
   H2O + 1-phosphatidyl-1D-myo-inositol 4-phosphate (1-18:1, 2-18:1) -> phosphate + 1-phosphatidyl-1D-myo-inositol (1-18:1, 2-18:1)  (Golgi membrane)
   Genes: YKL212W
   Evidence: PMID 22345606